# The Uncharacterized DUF202/YidH (YidH) Family (TC 9.B.51)

Transporter Classification Database family. Class 9: Incompletely Characterized Transport Systems; subclass 9.B: Putative transport proteins. Superfamily: Polyphosphate Polymerase/YidH (PoPo) Superfamily. 9 transport systems.

9.B.51.1.1  Membrane DUF202 protein of 115 aas and 3 TMSs, YidH. YidH exhibits large tertiary structural fluctuations such as an opening between helices or the presence of large rotational dynamics of the helices (Eichmann et al. 2014).
  Example: YidH of E. coli
  Protein: yidH (P0ADM0) - Inner membrane protein YidH - Escherichia coli (strain K12) - 3 TMS - Cell inner membrane / Multi-pass membrane protein

9.B.51.1.2  Uncharacterized DUF202 protein of 120 aas and 3 TMSs
  Example: DUF202 protein of Bacillus firmus
  Protein: W7KYL9 - Uncharacterized protein - Bacillus firmus DS1 - 3 TMS

9.B.51.1.3  Uncharacterized protein of 109 aas and 3 TMSs.
  Example: UP of Waddlia chondrophila
  Protein: D6YSE2 - Uncharacterized protein - Waddlia chondrophila (strain ATCC VR-1470 / WSU 86-1044) - 2 TMS

9.B.51.1.4  pf02656 domain containing protein with 351 aas and 3 C-terminal TMSs.
  Example: pf02656 domain protein of Colletotrichum orbiculare
  Protein: N4W0W1 - Pf02656 domain containing protein - Colletotrichum orbiculare (strain 104-T / ATCC 96160 / CBS 514.97 / LARS 414 / MAFF 240422) (Cucumber anthracnose fungus) - 3 TMS

9.B.51.1.5  Uncharacterized protein of 149 aas and 3 TMSs.
  Example: UP of Scheffersomyces stipitis (Pichia stipitis)
  Protein: A3M0C4 - Uncharacterized protein - Scheffersomyces stipitis (strain ATCC 58785 / CBS 6054 / NBRC 10063 / NRRL Y-11545) (Yeast) - 3 TMS

9.B.51.1.6  VTC1 or PHM4 protein of 129 aas and 3 TMSs. This protein corresponds to the C-terminal domain of polyphosphate polymerase (TC# 4..E.1) (Gerasimaitė et al. 2014). VTC proteins influence the vacuolar H+-ATPase (V-ATPase) as well as vacuolar H+ uptake. Like the V-ATPase V0 sectors, VTCs are important factors in vacuolar membrane fusion (Müller et al. 2003).
  Example: VTC1 of Saccharomyces cerevisiae [Fungi]
  Substrates: hydron

9.B.51.1.7  DUF202 protein of 115 aas and 3 TMSs
  Example: DUF202 protein of Rhodococcus opacus
  Protein: C1BAN0 - Hypothetical membrane protein - Rhodococcus opacus (strain B4) - 3 TMS

9.B.51.1.8  Vacuolar transport chaperone-like protein, Vtc1, of 158 aas and 3 TMSs.
  Example: Vtc1 of Chlamydomonas reinhardtii (Chlamydomonas smithii)
  Protein: CHLRE_12g510250v5 (A8IKM0) - Vacuolar transport chaperone-like protein - Chlamydomonas reinhardtii - 3 TMS

9.B.51.1.9  Uncharacterized protein of 128 aas and 3 TMSs.
  Example: UP of Chlamydomonas reinhardtii (Chlamydomonas smithii)
  Protein: A8J7Z7 - Predicted protein - Chlamydomonas reinhardtii - 3 TMS